dsDNA (Double stranded DNA)
Signalling relations curated in SPIKE. Organism: Homo sapiens.

- Member of: Nucleosome (complex); TOP2A-dsDNA (complex); TOP2B-dsDNA (complex)
- Upstream: ERCC1-XPF(ERCC4) activates (+) the regulation of ssDNA by dsDNA, acting on dsDNA [Niedernhofer 2004, PMID 15199134]
- Upstream: EXO1 activates (+) the regulation of ssDNA by dsDNA, acting on dsDNA [Tsubouchi 2000, PMID 10888664]
- Downstream: dsDNA activates (+) the regulation of NEIL1 by WRN by mrna stability, acting on WRN [Popuri 2010, PMID 20346739]
- Downstream: dsDNA activates (+) ssDNA [McCabe 2009, PMID 19452447]
- Interacts with: MEN1 (CHIP) [PMID 15331604]; TOP1 [PMID 14699148]; ssDNA [PMID 20006736]; FANCD2 [PMID 20538911]